MNXR96029: R group artificial flux

Reaction: 2 (9Z,12Z,15Z,18Z)-tetracosatetraenoyl-CoA [side 1] + 4 FADH2 [side 2] + 4 NADPH [side 2] = 4 FAD [side 2] + 3 R group 5 Coenzyme A homo sapiens [side 1] + 4 NADP(+) [side 2]
Not balanced or not checked. Transport between compartments.
Compounds:
- (9Z,12Z,15Z,18Z)-tetracosatetraenoyl-CoA (MNXM1104014; chebi:74087), C45H70N7O17P3S, charge -4, SMILES CCCCC/C=C\C/C=C\C/C=C\C/C=C\CCCCCCCC(=O)SCCNC(=O)CCNC(=O)[C@H](O)C(C)(C)COP(=O)([O-])OP(=O)([O-])OC[C@H]1O[C@@H](N2C=NC3=C2N=CN=C3N)[C@H](O)[C@@H]1OP(=O)([O-])[O-]
- FADH2 (MNXM1105762; chebi:58307), C27H33N9O15P2, charge -2, SMILES CC1=CC2=C(C=C1C)N(C[C@H](O)[C@H](O)[C@H](O)COP(=O)([O-])OP(=O)([O-])OC[C@H]1O[C@@H](N3C=NC4=C3N=CN=C4N)[C@H](O)[C@@H]1O)C1=C(N2)C(=O)NC(=O)N1
- NADPH (MNXM738702; chebi:57783), C21H26N7O17P3, charge -4, SMILES NC(=O)C1=CN([C@@H]2O[C@H](COP(=O)([O-])OP(=O)([O-])OC[C@H]3O[C@@H](N4C=NC5=C4N=CN=C5N)[C@H](OP(=O)([O-])[O-])[C@@H]3O)[C@@H](O)[C@H]2O)C=CC1
- FAD (MNXM1364149; chebi:57692), C27H33N9O15P2, charge 0, SMILES CC1=CC2=C(C=C1C)N(C[C@H](O)[C@H](O)[C@H](O)COP(=O)(O)OP(=O)(O)OC[C@H]1O[C@@H](N3C=NC4=C3N=CN=C4N)[C@H](O)[C@@H]1O)C1=NC(=O)NC(=O)C1=N2
- R group 5 Coenzyme A homo sapiens (MNXM4800; biggM:R5coa_hs)
- NADP(+) (MNXM5; chebi:58349), C21H25N7O17P3, charge -3, SMILES NC(=O)C1=CC=C[N+]([C@@H]2O[C@H](COP(=O)([O-])OP(=O)([O-])OC[C@H]3O[C@@H](N4C=NC5=C4N=CN=C5N)[C@H](OP(=O)([O-])[O-])[C@@H]3O)[C@@H](O)[C@H]2O)=C1

The same reaction in each source database:
- BiGG ARTFR56 (R group artificial flux): 2 Flavin adenine dinucleotide oxidized [mitochondrion] + 2 Nicotinamide adenine dinucleotide phosphate [mitochondrion] + 1.5 R group 5 Coenzyme A homo sapiens [cytosol] = 2 Flavin adenine dinucleotide reduced [mitochondrion] + 2 H+ [mitochondrion] + 2 Nicotinamide adenine dinucleotide phosphate - reduced [mitochondrion] + Tetracosatetraenoyl coenzyme A [cytosol]
